Lolitriol
KEGG compound C20548

## Properties
  Formula: C37H49NO7
  Exact mass: 619.3509
  Mol weight: 619.79

## Reactions
  20,21-Diprenylterpendole I + 3 Oxygen + 3 NADPH + 3 H+ <=> Lolitriol + 3 NADP+ + 4 H2O (R10367, EC 1.14.13.-)
  Lolitriol + Dimethylallyl diphosphate <=> Lolitrem E + Diphosphate (R10370, EC 2.5.1.-)

## Pathways
  Indole diterpene alkaloid biosynthesis (map00403)
  Biosynthesis of secondary metabolites (map01110)

## Cross-references
  PubChem: 172232287
  ChEBI: 182758
